Organism: Homo sapiens
Source: GPCRdb, functional category of intercellular communication
Parent category: receptor

Members (30):
- OR6A2, OR6B1, OR6B2, OR6B3, OR6C1, OR6C2, OR6C3, OR6C4, OR6C6, OR6C65, OR6C68, OR6C70, OR6C74, OR6C75, OR6C76, OR6F1, OR6J1, OR6K2, OR6K3, OR6K6, OR6M1, OR6N1, OR6N2, OR6P1, OR6Q1, OR6S1, OR6T1, OR6V1, OR6X1, OR6Y1

Category: class o2 tetrapod specific odorant odorant odorant family 6